CoA (part 2 of 3)
KEGG compound C00010

Reactions:
- Malonyl-CoA + Apigenin 7-O-[beta-D-apiosyl-(1->2)-beta-D-glucoside] <=> CoA + Malonylapiin (R04618, EC 2.3.1.115)
- 3 Malonyl-CoA + 3-Hydroxybenzoyl-CoA <=> 4 CoA + 2,3',4,6-Tetrahydroxybenzophenone + 3 CO2 (R04709, EC 2.3.1.151)
- Acetyl-CoA + Salutaridinol <=> CoA + 7-O-Acetylsalutaridinol (R04723, EC 2.3.1.150)
- Decanoyl-CoA + Acetyl-CoA <=> CoA + 3-Oxododecanoyl-CoA (R04742, EC 2.3.1.16)
- Hexanoyl-CoA + Acetyl-CoA <=> CoA + 3-Oxooctanoyl-CoA (R04747, EC 2.3.1.16)
- L-Glutamate + 4-Hydroxyphenylacetyl-CoA <=> CoA + 4-Hydroxyphenylacetylglutamic acid (R04776, EC 2.3.1.14)
- 4-Hydroxyphenylacetyl-CoA + Glycine <=> p-Hydroxyphenylacetylglycine + CoA (R04777, EC 2.3.1.-)
- Propanoyl-CoA + Chenodeoxycholoyl-CoA <=> CoA + 3alpha,7alpha-Dihydroxy-5beta-24-oxocholestanoyl-CoA (R04811, EC 2.3.1.176)
- Isopenicillin N + Phenylacetyl-CoA + H2O <=> Penicillin G + L-2-Aminoadipate + CoA (R04868, EC 2.3.1.164)
- Acetyl-CoA + S-Substituted L-cysteine <=> CoA + S-Substituted N-acetyl-L-cysteine (R04950, EC 2.3.1.80)
- 2-Propylmalate + CoA <=> 2-Oxopentanoic acid + Acetyl-CoA + H2O (R05063, EC 4.1.3.-)
- (S)-3-Hydroxyisobutyryl-CoA + H2O <=> CoA + (S)-3-Hydroxyisobutyrate (R05064, EC 3.1.2.4)
- Piperideine + Acetoacetyl-CoA + H2O <=> Pelletierine + CoA + CO2 (R05129)
- p-Coumaroyl-CoA + Anthocyanidin-3,5-diglucoside <=> CoA + Anthocyanidin 3-glucoside-5-hydroxycinnamoylglucoside (R05163, EC 2.3.1.153)
- Acetyl-CoA + n Malonyl-CoA + 2n NADPH + 2n H+ <=> Long-chain fatty acid + n CO2 + 2n NADP+ + (n+1) CoA + n H2O (R05188, EC 2.3.1.85)
- Acyl-CoA + n Methylmalonyl-CoA + 2n NADPH + 2n H+ + Acyl-carrier protein <=> Multi-methyl-branched acyl-[acp] + (n+1) CoA + n CO2 + 2n NADP+ + n H2O (R05189, EC 2.3.1.111, 2.3.1.252)
- Acetyl-CoA + n Malonyl-CoA + 2n NADPH + 4n H+ <=> Long-chain acyl-CoA + n CoA + n CO2 + 2n NADP+ + n H2O (R05190, EC 2.3.1.86)
- 4,8,12-Trimethyltridecanoyl-CoA + Propanoyl-CoA <=> 3-Oxopristanoyl-CoA + CoA (R05330, EC 2.3.1.176)
- 3-Methylbutanoyl-CoA + 3 Malonyl-CoA <=> 4 CoA + 3 CO2 + Phlorisovalerophenone (R05331, EC 2.3.1.156)
- Acetyl-CoA + alpha-D-Glucosamine 1-phosphate <=> CoA + N-Acetyl-alpha-D-glucosamine 1-phosphate (R05332, EC 2.3.1.157)
- Ethylene oxide + CoA + NAD+ <=> Acetyl-CoA + NADH + H+ (R05351, EC 1.1.1.-)
- CoA + ATP + 2,4-Dichlorobenzoate <=> Diphosphate + 2,4-Dichlorobenzoyl-CoA + AMP (R05451, EC 6.2.1.-)
- 3-Oxo-3-phenylpropanoate + CoA + ATP <=> Diphosphate + Benzoylacetyl-CoA + AMP (R05452, EC 6.2.1.-)
- 2-Succinylbenzoyl-CoA <=> Spirodilactone + CoA (R05455)
- Benzoylacetyl-CoA + CoA <=> Benzoyl-CoA + Acetyl-CoA (R05506, EC 2.3.1.16, 2.3.1.-)
- 3-(2-Hydroxyphenyl)propanoate + ATP + CoA + FAD + NAD+ <=> Salicylate + AMP + Diphosphate + FADH2 + Acetyl-CoA + NADH + H+ (R05537)
- 2-Amino-5-oxocyclohex-1-enecarbonyl-CoA + 2 H2O <=> 1,4-Cyclohexanedione + Ammonia + CO2 + CoA (R05546)
- 3-Oxopimeloyl-CoA + CoA <=> Glutaryl-CoA + Acetyl-CoA (R05586, EC 2.3.1.16)
- (S)-2-Benzoylsuccinyl-CoA + CoA <=> Benzoyl-CoA + Succinyl-CoA (R05587, EC 2.3.1.310, 2.3.1.-)
- Cyclohexane-1-carboxylate + CoA + ATP <=> Cyclohexane-1-carbonyl-CoA + AMP + Diphosphate (R05620, EC 6.2.1.-)
- N6,N6,O-Tridemethylpuromycin-5'-phosphate + Acetyl-CoA <=> N-Acetyl-N6,N6,O-tridemethylpuromycin-5'-phosphate + CoA (R05672, EC 2.3.-.-)
- CoA + Glutathione + NADP+ <=> CoA-glutathione + NADPH + H+ (R05714, EC 1.8.1.10)
- Ferulate + CoA + ATP <=> Feruloyl-CoA + Products of ATP breakdown (R05744, EC 6.2.1.34)
- Phenylacetyl-CoA + Glycine <=> Phenylacetylglycine + CoA (R05841, EC 2.3.1.192)
- Minovincinine + Acetyl-CoA <=> Echitovenine + CoA (R05870)
- Acetyl-CoA + 16-Epivellosimine <=> CoA + Vinorine (R05876, EC 2.3.1.160)
- G00144 + Palmitoyl-CoA <=> G00145 + CoA (R05918, EC 2.3.-.-)
- Acetyl-CoA + Maltose <=> CoA + Acetyl-maltose (R06251, EC 2.3.1.79)
- Taxa-4(20),11(12)-dien-5alpha-ol + Acetyl-CoA <=> Taxa-4(20),11(12)-dien-5alpha-yl acetate + CoA (R06307, EC 2.3.1.162)
- 10-Deacetyl-2-debenzoylbaccatin III + Benzoyl-CoA <=> 10-Deacetylbaccatin III + CoA (R06310, EC 2.3.1.166)
- 10-Deacetylbaccatin III + Acetyl-CoA <=> Baccatin III + CoA (R06311, EC 2.3.1.167)
- Isopenicillin N + Acyl-CoA + H2O <=> Penicillin + CoA + L-2-Aminoadipate (R06361, EC 2.3.1.164)
- Perillic acid + CoA + ATP <=> Perillyl-CoA + H2O + ADP + Orthophosphate (R06367, EC 6.2.1.-)
- Perillic acid + CoA + ATP <=> Perillyl-CoA + H2O + AMP + Diphosphate (R06368, EC 6.2.1.-)
- (3R)-3-Isopropenyl-6-oxoheptanoate + CoA + ATP <=> (3R)-3-Isopropenyl-6-oxoheptanoyl-CoA + H2O + ADP + Orthophosphate (R06396, EC 6.2.1.-)
- cis-2-Methyl-5-isopropylhexa-2,5-dienoic acid + ATP + CoA <=> cis-2-Methyl-5-isopropylhexa-2,5-dienoyl-CoA + AMP + Diphosphate (R06409, EC 6.2.1.-)
- trans-2-Methyl-5-isopropylhexa-2,5-dienoic acid + ATP + CoA <=> trans-2-Methyl-5-isopropylhexa-2,5-dienoyl-CoA + AMP + Diphosphate (R06410, EC 6.2.1.-)
- 2,6-Dimethyl-5-methylene-3-oxo-heptanoyl-CoA + CoA <=> 3-Isopropylbut-3-enoyl-CoA + Propanoyl-CoA (R06414, EC 2.3.1.-)
- 3-Isopropylbut-3-enoyl-CoA + H2O <=> 3-Isopropyl-3-butenoic acid + CoA (R06415, EC 3.1.2.-)
- 5 Methylmalonyl-CoA + 2 Malonyl-CoA + (2S)-Ethylmalonyl-CoA + 7 NADPH + 7 H+ <=> 8 CoA + Tylactone + 8 CO2 + 3 H2O + 7 NADP+ (R06448)
- Malonyl-CoA + 6 Methylmalonyl-CoA + 6 NADPH + 6 H+ <=> 8,8a-Deoxyoleandolide + 7 CoA + 7 CO2 + H2O + 6 NADP+ (R06453)
- 5 (S)-Methylmalonyl-CoA + Malonyl-CoA + 5 NADPH + 5 H+ <=> 10-Deoxymethynolide + 6 CoA + 6 CO2 + 5 NADP+ + 2 H2O (R06458, EC 2.3.1.239)
- 6 (S)-Methylmalonyl-CoA + Malonyl-CoA + 5 NADPH + 5 H+ <=> Narbonolide + 7 CoA + 7 CO2 + 5 NADP+ + 2 H2O (R06459, EC 2.3.1.240)
- 2-Methylbutanoyl-CoA + 5 Methylmalonyl-CoA + 7 Malonyl-CoA + 9 NADPH + 9 H+ <=> 6,8a-Seco-6,8a-deoxy-5-oxoavermectin ''2a'' aglycone + 12 CO2 + 13 CoA + 5 H2O + 9 NADP+ (R06480)
- 2-Methylbutanoyl-CoA + 5 Methylmalonyl-CoA + 7 Malonyl-CoA + 9 NADPH + 9 H+ <=> 6,8a-Seco-6,8a-deoxy-5-oxoavermectin ''1a'' aglycone + 12 CO2 + 13 CoA + 6 H2O + 9 NADP+ (R06481)
- 2-Methylpropanoyl-CoA + 5 Methylmalonyl-CoA + 7 Malonyl-CoA + 9 NADPH + 9 H+ <=> 6,8a-Seco-6,8a-deoxy-5-oxoavermectin ''2b'' aglycone + 12 CO2 + 13 CoA + 5 H2O + 9 NADP+ (R06482)
- 2-Methylpropanoyl-CoA + 5 Methylmalonyl-CoA + 7 Malonyl-CoA + 9 NADPH + 9 H+ <=> 6,8a-Seco-6,8a-deoxy-5-oxoavermectin ''1b'' aglycone + 12 CO2 + 13 CoA + 6 H2O + 9 NADP+ (R06483)
- Acetyl-CoA + 2 Malonyl-CoA <=> Triacetate lactone + 3 CoA + 2 CO2 (R06510)
- (3R)-3-Isopropenyl-6-oxoheptanoate + CoA + ATP <=> (3R)-3-Isopropenyl-6-oxoheptanoyl-CoA + H2O + AMP + Diphosphate (R06515, EC 6.2.1.-)
- Acyl-CoA + Sphinganine <=> CoA + Dihydroceramide (R06517, EC 2.3.1.24, 2.3.1.291)
- C26-CoA + Phytosphingosine <=> CoA + Phytoceramide (R06527, EC 2.3.1.297)
- Cyanidin 3-O-glucoside + p-Coumaroyl-CoA <=> Cyanidin 3-O-(6-O-p-coumaroyl)glucoside + CoA (R06544, EC 2.3.1.215)
- Cyanidin 3,5-O-diglucoside + p-Coumaroyl-CoA <=> Cyanidin 3-O-(6-O-p-coumaroyl)glucoside-5-O-glucoside + CoA (R06545, EC 2.3.1.215)
- p-Coumaroyl-CoA + 3 Malonyl-CoA + NADPH + H+ <=> Isoliquiritigenin + 4 CoA + 3 CO2 + NADP+ + H2O (R06568, EC 2.3.1.170)
- 5-Hydroxyferuloyl-CoA + NADPH + H+ <=> 5-Hydroxyconiferaldehyde + CoA + NADP+ (R06569, EC 1.2.1.44)
- 5-Hydroxyferulic acid + CoA + ATP <=> 5-Hydroxyferuloyl-CoA + AMP + Diphosphate (R06583, EC 6.2.1.12)
- 3,5-Dihydroxyphenylacetyl-CoA + Oxygen <=> 3,5-Dihydroxyphenylglyoxylate + CoA (R06624, EC 1.13.11.80)
- 4 Malonyl-CoA <=> 3,5-Dihydroxyphenylacetyl-CoA + 3 CoA + 4 CO2 + H2O (R06625, EC 2.3.1.246)
- Acetyl-CoA + 7 Malonyl-CoA + Acyl-carrier protein <=> 3,5,7,9,11,13,15-Heptaoxo-hexadecanoyl-[acp] + 7 CO2 + 7 CoA (R06635, EC 2.3.1.-)
- Butanoyl-CoA + 7 Malonyl-CoA + Acyl-carrier protein <=> 3,5,7,9,11,13,15-Heptaoxo-octadecanoyl-[acp] + 7 CO2 + 7 CoA (R06637, EC 2.3.1.-)
- Malonamoyl-CoA + 8 Malonyl-CoA + Acyl-carrier protein <=> 18-Carbamoyl-3,5,7,9,11,13,15,17-octaoxooctadecanoyl-[acp] + 8 CO2 + 9 CoA (R06641, EC 2.3.1.-)
- 10 Malonyl-CoA + Acyl-carrier protein <=> 3,5,7,9,11,13,15,17,19-Nonaoxo-eicosanoyl-[acp] + 10 CO2 + 10 CoA (R06643, EC 2.3.1.235, 2.3.1.-)
- Propanoyl-CoA + 9 Malonyl-CoA + Acyl-carrier protein <=> 3,5,7,9,11,13,15,17,19-Nonaoxo-henicosanoyl-[acp] + 9 CO2 + 9 CoA (R06644, EC 2.3.1.-)
- Butanoyl-CoA + 9 Malonyl-CoA + Acyl-carrier protein <=> 3,5,7,9,11,13,15,17,19-Nonaoxo-docosanoyl-[acp] + 9 CO2 + 9 CoA (R06645, EC 2.3.1.-)
- Pseudoecgonine + ATP + CoA <=> Pseudoecgonyl-CoA + AMP (R06731, EC 6.2.1.-)
- Acetyl-CoA + Tropine <=> CoA + Acetyltropine (R06735, EC 2.3.1.185)
- Acetyl-CoA + Pseudotropine <=> CoA + Acetylpseudotropine (R06736, EC 2.3.1.186)
- Biochanin A-beta-D-glucoside + Malonyl-CoA <=> Biochanin A 7-O-(6-O-malonyl-beta-D-glucoside) + CoA (R06796, EC 2.3.1.115)
- Isoquercitrin + Malonyl-CoA <=> Quercetin 3-O-(6-O-malonyl-beta-D-glucoside) + CoA (R06797, EC 2.3.1.116)
- Pelargonidin 3-O-(6-caffeoyl-beta-D-glucoside) 5-O-beta-D-glucoside + Malonyl-CoA <=> 4'''-Demalonylsalvianin + CoA (R06799, EC 2.3.1.172)
- 4'''-Demalonylsalvianin + Malonyl-CoA <=> Salvianin + CoA (R06800, EC 2.3.1.214)
- Pelargonidin 3-O-glucoside + Malonyl-CoA <=> Pelargonidin 3-O-(6-O-malonyl-beta-D-glucoside) + CoA (R06801, EC 2.3.1.171)
- Kaempferol 3-sophorotrioside + p-Coumaroyl-CoA <=> Kaempferol 3-O-[6-(4-coumaroyl)-beta-D-glucosyl-(1->2)-beta-D-glucosyl-(1->2)-beta-D-glucoside] + CoA (R06806, EC 2.3.1.173)
- Cyanidin 3-O-glucoside + Malonyl-CoA <=> Cyanidin 3-O-(6-O-malonyl-beta-D-glucoside) + CoA (R06817, EC 2.3.1.171)
- Apigenin 7-O-beta-D-glucoside + Malonyl-CoA <=> Apigenin 7-(6''-malonylglucoside) + CoA (R06821, EC 2.3.1.115)
- sn-Glycerol 3-phosphate + Acyl-CoA <=> 2-Acyl-sn-glycerol 3-phosphate + CoA (R06872, EC 2.3.1.198)
- Naphthyl-2-oxomethyl-succinyl-CoA + CoA <=> 2-Naphthoyl-CoA + Succinyl-CoA (R06908, EC 2.3.1.-)
- Adipate + CoA + ATP <=> Adipyl-CoA + AMP + Diphosphate (R06944, EC 6.2.1.-)
- L-2,4-Diaminobutanoate + Acetyl-CoA <=> N(gamma)-Acetyldiaminobutyrate + CoA (R06978, EC 2.3.1.178)
- 2-Oxobutanoate + CoA <=> Propanoyl-CoA + Formate (R06987, EC 2.3.1.54)
- Acetyl-CoA + 27-O-Demethyl-25-O-desacetylrifamycin SV <=> CoA + 27-O-Demethylrifamycin SV (R06997)
- 3-Methyl-2-oxobutanoic acid + CoA + 2 Oxidized ferredoxin <=> 2-Methylpropanoyl-CoA + CO2 + 2 Reduced ferredoxin + H+ (R07160, EC 1.2.7.7)
- Indolepyruvate + CoA + Oxidized ferredoxin <=> S-2-(Indol-3-yl)acetyl-CoA + CO2 + Reduced ferredoxin (R07161, EC 1.2.7.8)
- 2 CoA + NADP+ <=> CoA-disulfide + NADPH + H+ (R07175, EC 1.8.1.14)
- Acetyl-CoA + alpha-2,8-Linked polymer of sialic acid <=> CoA + Polysialic acid acetylated at O-9 (R07249, EC 2.3.1.136)
- 3 Malonyl-CoA + N-Methylanthraniloyl-CoA <=> 4 CoA + 1,3-Dihydroxy-N-methylacridone + 3 CO2 + H2O (R07250, EC 2.3.1.159)
- 9 Malonyl-CoA + 11 NADPH + 10 H+ + S-Adenosyl-L-methionine + Acyl-carrier protein <=> Dihydromonacolin L-[acyl-carrier protein] + 9 CoA + 9 CO2 + 11 NADP+ + S-Adenosyl-L-homocysteine + 6 H2O (R07251, EC 2.3.1.161)
- Acetyl-CoA + 10-Desacetyltaxuyunnanin C <=> CoA + Taxuyunnanin C (R07252, EC 2.3.1.163)
- Acetyl-CoA + 3 Malonyl-CoA + NADPH + H+ <=> 6-Methylsalicylate + 4 CoA + 3 CO2 + NADP+ + H2O (R07253, EC 2.3.1.165)
- Malonyl-CoA + Anthocyanidin 3-O-beta-D-glucoside <=> CoA + Anthocyanidin 3-O-(6-O-malonyl-beta-D-glucoside) (R07255, EC 2.3.1.171)
- 1,4-Dihydroxy-2-naphthoyl-CoA + H2O <=> 1,4-Dihydroxy-2-naphthoate + CoA (R07262, EC 3.1.2.28)
- Phenylglyoxylyl-CoA + H2O <=> alpha-Oxo-benzeneacetic acid + CoA (R07294, EC 3.1.2.25)
- Choloyl-CoA + H2O <=> Cholic acid + CoA (R07296, EC 3.1.2.27)
- 1-(1-Alkenyl)-sn-glycero-3-phosphate + Acyl-CoA <=> 2-Acyl-1-(1-alkenyl)-sn-glycero-3-phosphate + CoA (R07382, EC 2.3.1.-)
- Acetyl-CoA + Pyruvate + H2O <=> (R)-2-Methylmalate + CoA (R07399, EC 2.3.3.21)
- ATP + N-Methylanthranilate + CoA <=> AMP + Diphosphate + N-Methylanthraniloyl-CoA (R07416, EC 6.2.1.32)
- p-Coumaroyl-CoA + Quinate <=> CoA + p-Coumaroyl quinic acid (R07432, EC 2.3.1.133)
- 5-O-Caffeoylshikimic acid + CoA <=> Caffeoyl-CoA + Shikimate (R07433, EC 2.3.1.133)
- Glycitin + Malonyl-CoA <=> Malonylglycitin + CoA (R07719, EC 2.3.1.115)
- Daidzin + Malonyl-CoA <=> Malonyldaidzin + CoA (R07721, EC 2.3.1.115)
- Ononin + Malonyl-CoA <=> Formononetin 7-O-(6-O-malonyl-beta-D-glucoside) + CoA (R07731, EC 2.3.1.115)
- (-)-Medicocarpin + Malonyl-CoA <=> Medicarpin 3-O-glucoside-6'-malonate + CoA (R07741, EC 2.3.1.115)
- Trifolirhizin + Malonyl-CoA <=> (-)-Maackiain-3-O-glucosyl-6''-O-malonate + CoA (R07754, EC 2.3.1.115)
- Genistin + Malonyl-CoA <=> Malonylgenistin + CoA (R07757, EC 2.3.1.115)
- Malonyl-CoA + Palmitoyl-CoA <=> 3-Oxostearoyl-CoA + CoA + CO2 (R07758, EC 2.3.1.199)
- Acetyl-CoA + G13037 <=> CoA + G13038 (R07815, EC 2.3.1.78)
- Cyclopropanecarboxylate + CoA + ATP <=> Cyclopropanecarboxyl-CoA + ADP + Orthophosphate (R07828, EC 6.2.1.-)
- 3-Hydroxy-5-oxohexanoyl-CoA + CoA <=> (S)-3-Hydroxybutanoyl-CoA + Acetyl-CoA (R07833, EC 2.3.1.-)
- Pelargonidin 3-O-glucoside + Caffeoyl-CoA <=> Pelargonidin 3-O-(6-caffeoyl-beta-D-glucoside) + CoA (R07873, EC 2.3.1.215)
- Pelargonin + Caffeoyl-CoA <=> Pelargonidin 3-O-(6-caffeoyl-beta-D-glucoside) 5-O-beta-D-glucoside + CoA (R07876, EC 2.3.1.215)
- Pelargonin + p-Coumaroyl-CoA <=> Pelargonidin 3-O-beta-D-glucoside 5-O-(6-coumaroyl-beta-D-glucoside) + CoA (R07880, EC 2.3.1.153)
- 2-Naphthoyl-CoA + H2O <=> 2-Naphthoic acid + CoA (R07881, EC 2.8.3.-)
- Cyanidin 3,5-O-diglucoside + p-Coumaroyl-CoA <=> Cyanidin 3-O-beta-D-glucoside 5-O-(6-coumaroyl-beta-D-glucoside) + CoA (R07882, EC 2.3.1.153)
- Delphinidin 3,5-diglucoside + p-Coumaroyl-CoA <=> Delphinidin 3-O-beta-D-glucoside 5-O-(6-coumaroyl-beta-D-glucoside) + CoA (R07883, EC 2.3.1.153)
- Pelargonidin 3-O-(6-O-malonyl-beta-D-glucoside) + Malonyl-CoA <=> Pelargonidin 3-O-3'',6''-O-dimalonylglucoside + CoA (R07884, EC 2.3.1.-)
- Cyanidin 3-O-(6-O-malonyl-beta-D-glucoside) + Malonyl-CoA <=> Cyanidin 3-O-3'',6''-O-dimalonylglucoside + CoA (R07885, EC 2.3.1.-)
- Delphinidin 3-O-(6''-O-malonyl)-beta-D-glucoside + Malonyl-CoA <=> Delphinidin 3-O-3'',6''-O-dimalonylglucoside + CoA (R07886, EC 2.3.1.-)
- ATP + (9S,13S,15Z)-12-Oxo-10,11-dihydrophyto-15-enoate + CoA <=> AMP + Diphosphate + OPC8-CoA (R07887, EC 6.2.1.-)
- OPC6-CoA + Acetyl-CoA <=> CoA + 3-Oxo-OPC8-CoA (R07891, EC 2.3.1.16)
- OPC4-CoA + Acetyl-CoA <=> CoA + 3-Oxo-OPC6-CoA (R07895, EC 2.3.1.16)
- (+)-7-Isojasmonic acid CoA + Acetyl-CoA <=> CoA + 3-Oxo-OPC4-CoA (R07899, EC 2.3.1.16)
- (+)-7-Isojasmonic acid CoA + H2O <=> CoA + (+)-7-Isojasmonic acid (R07902, EC 3.2.1.-)
- Cyanidin 3-O-(6-O-p-coumaroyl)glucoside-5-O-glucoside + Malonyl-CoA <=> Malonylshisonin + CoA (R07910, EC 2.3.1.172)
- Delphinidin 3-O-glucoside + Caffeoyl-CoA <=> Delphinidin 3-O-(6-caffeoyl-beta-D-glucoside) + CoA (R07926, EC 2.3.1.215)
- Pelargonidin 3-O-glucoside + p-Coumaroyl-CoA <=> Pelargonidin 3-(6-p-coumaroyl)glucoside + CoA (R07927, EC 2.3.1.215)
- Cyanidin 3-O-glucoside + Caffeoyl-CoA <=> Cyanidin 3-(6-p-caffeoyl)glucoside + CoA (R07928, EC 2.3.1.215)
- Delphinidin 3-O-glucoside + p-Coumaroyl-CoA <=> Delphinidin 3-(6-p-coumaroyl)glucoside + CoA (R07929, EC 2.3.1.215)
- Pelargonin + Caffeoyl-CoA <=> Pelargonidin 3-glucoside 5-caffeoylglucoside + CoA (R07930, EC 2.3.1.153)
- Cyanidin 3,5-O-diglucoside + Caffeoyl-CoA <=> Cyanidin 3-glucoside 5-caffeoylglucoside + CoA (R07931, EC 2.3.1.153)
- (4Z,7Z,10Z,13Z,16Z,19Z)-Docosahexaenoyl-CoA + Acetyl-CoA <=> CoA + (6Z,9Z,12Z,15Z,18Z,21Z)-3-Oxotetracosahexaenoyl-CoA (R07937, EC 2.3.1.16, 2.3.1.176)
- Delphinidin 3-O-glucoside + Malonyl-CoA <=> Delphinidin 3-O-(6''-O-malonyl)-beta-D-glucoside + CoA (R07938, EC 2.3.1.171)
- Delphinidin 3,5-diglucoside + Caffeoyl-CoA <=> Delphinidin 3-glucoside 5-caffoyl-glucoside + CoA (R07944, EC 2.3.1.153)
- (4Z,7Z,10Z,13Z,16Z)-Docosapentaenoyl-CoA + Acetyl-CoA <=> CoA + (6Z,9Z,12Z,15Z,18Z)-3-Oxotetracosapentaenoyl-CoA (R07953, EC 2.3.1.16, 2.3.1.176)
- Cinnamoyl-CoA + 3 Malonyl-CoA <=> Pinocembrin chalcone + 4 CoA + 3 CO2 (R07987, EC 2.3.1.74)
- Caffeoyl-CoA + 3 Malonyl-CoA <=> Eriodictyol chalcone + 4 CoA + 3 CO2 (R07988, EC 2.3.1.74)
- Feruloyl-CoA + 3 Malonyl-CoA <=> Homoeriodictyol chalcone + 4 CoA + 3 CO2 (R07989, EC 2.3.1.74)
- 2,4-Diamino-6-nitrotoluene + Acetyl-CoA <=> 4-Acetamido-2-amino-6-nitrotoluene + CoA (R08036, EC 2.3.1.5)
- Citronellate + CoA + ATP <=> Citronellyl-CoA + AMP + Diphosphate (R08088, EC 6.2.1.-)
- 7-Methyl-3-oxo-6-octenoyl-CoA + CoA <=> 5-Methylhex-4-enoyl-CoA + Acetyl-CoA (R08091, EC 2.3.1.16)
- 5-Methyl-3-oxo-4-hexenoyl-CoA + CoA <=> 3-Methylcrotonyl-CoA + Acetyl-CoA (R08095, EC 2.3.1.16)
- Geranic acid + CoA <=> trans-Geranyl-CoA + H2O (R08097, EC 2.8.3.-)
- 4-Fluorobenzoate + CoA + ATP <=> 4-Fluorobenzoyl-CoA + AMP + Diphosphate (R08117, EC 6.2.1.33)
- 3'-N-Debenzoyltaxol + Benzoyl-CoA <=> Paclitaxel + CoA (R08171, EC 2.3.1.321, 2.3.1.-)
- Baccatin III + beta-Phenylalanoyl-CoA <=> 3'-N-Debenzoyl-2'-deoxytaxol + CoA (R08172, EC 2.3.1.320, 2.3.2.-)
- Stearoyl-CoA + H2O <=> CoA + Octadecanoic acid (R08174, EC 3.1.2.2)
- Eicosanoyl-CoA + H2O <=> CoA + Icosanoic acid (R08175, EC 3.1.2.2)
- Oleoyl-CoA + H2O <=> CoA + (9Z)-Octadecenoic acid (R08176, EC 3.1.2.2)
- Linoleoyl-CoA + H2O <=> CoA + Linoleate (R08177, EC 3.1.2.2)
- (9Z,12Z,15Z)-Octadecatrienoyl-CoA + H2O <=> CoA + (9Z,12Z,15Z)-Octadecatrienoic acid (R08178, EC 3.1.2.2)
- (5Z,8Z,11Z,14Z,17Z)-Icosapentaenoyl-CoA + H2O <=> CoA + (5Z,8Z,11Z,14Z,17Z)-Icosapentaenoic acid (R08179, EC 3.1.2.2)
- (4Z,7Z,10Z,13Z,16Z,19Z)-Docosahexaenoyl-CoA + H2O <=> CoA + (4Z,7Z,10Z,13Z,16Z,19Z)-Docosahexaenoic acid (R08180, EC 3.1.2.2)
- gamma-Linolenoyl-CoA + H2O <=> CoA + (6Z,9Z,12Z)-Octadecatrienoic acid (R08181, EC 3.1.2.2)
- 8,11,14-Eicosatrienoyl-CoA + H2O <=> CoA + Dihomo-gamma-linolenate (R08182, EC 3.1.2.2)
- Arachidonyl-CoA + H2O <=> CoA + Arachidonate (R08183, EC 3.1.2.2)
- Docosanoyl-CoA + H2O <=> CoA + Docosanoic acid (R08184, EC 3.1.2.-)
- Tetracosanoyl-CoA + H2O <=> CoA + Tetracosanoic acid (R08185, EC 3.1.2.-)
- Icosenoyl-CoA + H2O <=> CoA + Icosenoic acid (R08186, EC 3.1.2.-)
- Docosenoyl-CoA + H2O <=> CoA + Erucic acid (R08187, EC 3.1.2.-)
- Tetracosenoyl-CoA + H2O <=> CoA + (15Z)-Tetracosenoic acid (R08188, EC 3.1.2.-)
- (7Z,10Z,13Z,16Z,19Z)-Docosapentaenoyl-CoA + H2O <=> CoA + (7Z,10Z,13Z,16Z,19Z)-Docosapentaenoic acid (R08189, EC 3.1.2.-)
- (11Z,14Z)-Icosadienoyl-CoA + H2O <=> CoA + Icosadienoic acid (R08190, EC 3.1.2.-)
- (7Z,10Z,13Z,16Z)-Docosatetraenoyl-CoA + H2O <=> CoA + Adrenic acid (R08191, EC 3.1.2.-)
- (11Z,14Z,17Z)-Icosatrienoyl-CoA + H2O <=> CoA + Icosatrienoic acid (R08192, EC 3.1.2.-)
- 2-Oxoglutarate + Acetyl-CoA <=> trans-Homoaconitate + CoA (R08213)
- Acetyl-CoA + Isoniazid <=> CoA + N-Acetylisoniazid (R08248, EC 2.3.1.5)
- Acetyl-CoA + Acetylhydrazine <=> CoA + N,N'-Diacetylhydrazine (R08250, EC 2.3.1.5)
- (13Z,16Z)-Docosadienoyl-CoA + H2O <=> CoA + (13Z,16Z)-Docosadienoic acid (R08273, EC 3.1.2.-)
- 2-Oxoadipate + Acetyl-CoA + H2O <=> (R)-(Homo)2-citrate + CoA (R08331, EC 2.3.3.-)
- 2-Oxopimelate + Acetyl-CoA + H2O <=> (R)-(Homo)3-citrate + CoA (R08332, EC 2.3.3.-)
- Palmitoyl-CoA + 11-cis-Retinol <=> CoA + 11-cis-Retinyl palmitate (R08381, EC 2.3.1.76)
- Acetyl-CoA + N-Hydroxyarylamine <=> CoA + N-Acetoxyarylamine (R08386, EC 2.3.1.118)
- Piperideine + trans-Cinnamate + Benzoyl-CoA <=> Lobelanine + CoA (R08423)
- Ecgonine methyl ester + Benzoyl-CoA <=> Cocaine + CoA (R08430, EC 2.3.1.334, 2.3.1.-)
- Acetyl-CoA + Co(I) corrinoid protein + H+ <=> CO + Methyl-Co(III) corrinoid protein + CoA (R08433, EC 2.3.1.169)
- Deacetylcolchicine + Acetyl-CoA <=> Colchicine + CoA (R08453, EC 2.3.1.-)
- Acetyl-CoA + (-)-Menthol <=> CoA + (-)-Menthyl acetate (R08530, EC 2.3.1.69)
- Acetyl-CoA + (+)-Neomenthol <=> CoA + Neomenthyl acetate (R08531, EC 2.3.1.69)
- Acetyl-CoA + (+)-Borneol <=> CoA + Bornyl acetate (R08532, EC 2.3.1.69)
- 2-Oxoglutarate + CoA + NAD+ <=> Succinyl-CoA + CO2 + NADH + H+ (R08549, EC 1.2.1.105)
- 4-Methyl-2-oxopentanoate + CoA + 2 Oxidized ferredoxin <=> 3-Methylbutanoyl-CoA + CO2 + 2 Reduced ferredoxin + H+ (R08566, EC 1.2.7.7)
- (S)-3-Methyl-2-oxopentanoic acid + CoA + 2 Oxidized ferredoxin <=> (S)-2-Methylbutanoyl-CoA + CO2 + 2 Reduced ferredoxin + H+ (R08567, EC 1.2.7.7)
- 4-Methylthio-2-oxobutanoic acid + Acetyl-CoA + H2O <=> 2-(2'-Methylthio)ethylmalic acid + CoA (R08619, EC 2.3.3.17)
- 2-Oxo-5-methylthiopentanoic acid + Acetyl-CoA + H2O <=> 2-(3'-Methylthio)propylmalic acid + CoA (R08623, EC 2.3.3.17)
- 2-Oxo-6-methylthiohexanoic acid + Acetyl-CoA + H2O <=> 2-(4'-Methylthio)butylmalic acid + CoA (R08627, EC 2.3.3.17)
- 2-Oxo-7-methylthioheptanoic acid + Acetyl-CoA + H2O <=> 2-(5'-Methylthio)pentylmalic acid + CoA (R08631, EC 2.3.3.17)
- 2-Oxo-8-methylthiooctanoic acid + Acetyl-CoA + H2O <=> 2-(6'-Methylthio)hexylmalic acid + CoA (R08640, EC 2.3.3.17)
- 2-Oxo-9-methylthiononanoic acid + Acetyl-CoA + H2O <=> 2-(7'-Methylthio)heptylmalic acid + CoA (R08644, EC 2.3.3.17)
- 2-Oxo acid + Acetyl-CoA + H2O <=> 2-Alkylmalic acid + CoA (R08680, EC 2.3.3.-)
- Acyl-CoA + Tropine <=> CoA + O-Acyltropine (R08712, EC 2.3.1.185)
- Acyl-CoA + Pseudotropine <=> CoA + O-Acylpseudotropine (R08713, EC 2.3.1.186)
- 3alpha,7alpha,12alpha-Trihydroxy-5beta-cholestanoate + ATP + CoA <=> (25R)-3alpha,7alpha,12alpha-Trihydroxy-5beta-cholestan-26-oyl-CoA + AMP + Diphosphate (R08733, EC 6.2.1.7)
- 3alpha,7alpha-Dihydroxy-5beta-cholestanate + ATP + CoA <=> (25R)-3alpha,7alpha-Dihydroxy-5beta-cholestanoyl-CoA + AMP + Diphosphate (R08738, EC 6.2.1.7)
- Chenodeoxycholoyl-CoA + AMP + Diphosphate <=> Chenodeoxycholate + CoA + ATP (R08743, EC 6.2.1.7)
- Chenodeoxycholoyl-CoA + Glycine <=> Glycochenodeoxycholate + CoA (R08744, EC 2.3.1.65)
- Chenodeoxycholoyl-CoA + Taurine <=> Taurochenodeoxycholate + CoA (R08745, EC 2.3.1.65)
- p-Coumaroyl-CoA + CoA + NAD+ + H2O <=> 4-Hydroxybenzoyl-CoA + Acetyl-CoA + NADH + H+ (R08767)
- p-Coumaroyl-CoA + Malonyl-CoA + Hexanoyl-CoA + H2O <=> 1-(4-Hydroxyphenyl)-1-decene-3,5-dione + 3 CoA + 2 CO2 (R08796)
- Feruloyl-CoA + Malonyl-CoA + Hexanoyl-CoA + H2O <=> 1-Dehydro-[6]-gingerdione + 3 CoA + 2 CO2 (R08797)
- p-Coumaroyl-CoA + Malonyl-CoA <=> p-Coumaroyl-diketide-CoA + CoA + CO2 (R08805, EC 2.3.1.218)
- Feruloyl-CoA + Malonyl-CoA <=> Feruloyl-diketide-CoA + CoA + CO2 (R08806, EC 2.3.1.218)
- p-Coumaroyl-diketide-CoA + p-Coumaroyl-CoA + H2O <=> Bisdemethoxycurcumin + 2 CoA + CO2 (R08807, EC 2.3.1.219)
- p-Coumaroyl-diketide-CoA + Feruloyl-CoA + H2O <=> Demethoxycurcumin + 2 CoA + CO2 (R08808, EC 2.3.1.217)
- Feruloyl-diketide-CoA + p-Coumaroyl-CoA + H2O <=> Demethoxycurcumin + 2 CoA + CO2 (R08809, EC 2.3.1.219)
- Feruloyl-diketide-CoA + Feruloyl-CoA + H2O <=> Curcumin + 2 CoA + CO2 (R08810, EC 2.3.1.217)
- 3-(Hydrohydroxyphosphoryl)pyruvate + Acetyl-CoA + H2O <=> 2-Phosphinomethylmalate + CoA (R08870, EC 2.3.3.18)
- Demethylphosphinothricin + Acetyl-CoA <=> N-Acetyldemethylphosphinothricin + CoA (R08871, EC 2.3.1.183)
- Acetyl-CoA + L-Phosphinothricin <=> CoA + N-Acetylphosphinothricin (R08938, EC 2.3.1.183)
- 3 p-Coumaroyl-CoA + Spermidine <=> N1,N5,N10-Tricoumaroyl spermidine + 3 CoA (R08983)
- Acyl-CoA + 1-Acylglycerophosphoinositol <=> CoA + 1-Phosphatidyl-D-myo-inositol (R09034, EC 2.3.1.-)
- Acyl-CoA + 1-Acyl-sn-glycero-3-phosphoserine <=> CoA + Phosphatidylserine (R09035, EC 2.3.1.-)
- Acyl-CoA + 1-Acyl-sn-glycero-3-phosphoglycerol <=> CoA + Phosphatidylglycerol (R09036, EC 2.3.1.-)
- Acyl-CoA + Monolysocardiolipin <=> CoA + Cardiolipin (R09037, EC 2.3.1.-)
- Acetyl-CoA + 5,6,7,8-Tetrahydromethanopterin <=> CoA + 5-Methyl-5,6,7,8-tetrahydromethanopterin + CO (R09096)
- Propanal + NAD+ + CoA <=> Propanoyl-CoA + NADH + H+ (R09097, EC 1.2.1.87)
- Feruloyl-CoA + 16-Hydroxypalmitate <=> CoA + 16-Feruloyloxypalmitate (R09106, EC 2.3.1.188)
- Feruloyl-CoA + Agmatine <=> CoA + Feruloylagmatine (R09255, EC 2.3.1.64)
